Possible Homo sapiens genes, matched automatically to the figure's text: TRBV20OR9-2, TRA, TRB, TRD, TRG, PDCD1, RPL17, SNCA, SPATA2, CD274, JAK1, JAK2, JAK3, TYK2, SOAT1, STAT1, STAT2, STAT3, STAT4, STAT6, STAT5A, STAT5B, MAPK1, MAPK3, MAPK11, MAPK12, MAPK13, MAPK14, MAPK8, MAPK9, MAPK10, WNT1, WNT2, WNT2B, WNT3, WNT3A, WNT4, WNT6, WNT7A, WNT7B, WNT8A, WNT8B, WNT9A, WNT9B, WNT10A, WNT10B, WNT11, WNT16, WNT5A, WNT5B, PIK3CA, PIK3CB, PIK3CD, PIK3CG, PIK3R3, PIK3R4, PIK3R5, PIK3R6, PIK3R1, PIK3R2, AKT1, AKT2, AKT3, NFKB1

Caption: The PD-1/PD-L1 signaling pathway in the onset, progression and management of cancer. (A) The interaction of PD-1 and PD-L1 facilitates tumor survival. Specifically, the interaction between PD-1 and its ligand, PD-L1, leads to T-cell and malignant-cell engagement, suppresses downstream T-cell receptor (TCR) signaling and effectively inhibits T-cell activation, which impedes antitumor immune responses. (B) Activation of T cells and cancer cell death. The administration of ICIs, such as anti-PD-1 antibodies, can restore the function of exhausted T cells, thereby enhancing their cytotoxic activity and facilitating the elimination of tumor cells. (C) Regulation of PD-1/PD-L1 expression by various pathways. Multiple intracellular signaling cascades, including the JAK/STAT, MAPK, WNT, PI3K/AKT and NF-κΒ pathways, are implicated in regulating PD-L1 expression and contributing to tumor immune-evasion mechanisms. Figure produced using “BioRender.com (accessed on 24 May 2025)”
Paper: Elucidating DNA Damage-Dependent Immune System Activation. Elisavet Deligianni, et al. Int J Mol Sci. 2025 Jun;26(12). PMC12192923, F3
Pathway figure: PD-1/PD-L1 signaling pathway in the onset, progression and management of cancer
